Target: MCHR2
Organism: Homo sapiens
Identifier: Q969V1
Protein name: Melanin-concentrating hormone receptor 2

Regulation collected from pathway and interaction resources:
PMCH (Pro-MCH) activates MCHR2 [CellPhoneDB, CellTalkDB, Fantom5, Guide2Pharma, HINT, HPMR, HPRD, Ramilowski2015, SIGNOR, STRING, Wang, connectomeDB2020, iTALK, scConnect; PMID 11416225, 10471841, 11274220, 11404457, 11478907, 11839762]
AR (Androgen receptor) regulates transcription of MCHR2 [HTRIdb; PMID 20610535]
E2F4 (Transcription factor E2F4) regulates transcription of MCHR2 [HTRIdb; PMID 17531812]

Intercellular roles and location: cell surface, extracellular, plasma membrane, plasma membrane transmembrane, receptor, transmembrane